MNXR207080: reaction in the MetaNetX namespace

Reaction: (25R)-cholest-5-ene-3beta,26-diol [side 1] = (25R)-cholest-5-ene-3beta,26-diol [side 2]
Mass and charge balanced. Transport between compartments.

The same reaction in each source database:
- VMH XOL27OHte: 26-hydroxycholesterol [cytosol] => 26-hydroxycholesterol [extracellular]
- VMH XOL27OHtm: 26-hydroxycholesterol [endoplasmic reticulum] => 26-hydroxycholesterol [mitochondrion]
- VMH XOL27OHtmc: 26-hydroxycholesterol [mitochondrion] => 26-hydroxycholesterol [cytosol]
